A lipid-related gene of Mus musculus (LIPID MAPS Proteome Database).

EC Number: 1.14.14.14
Catalytic Activity: Androst-4-ene-3,17-dione + 3 O(2) + 3 reduced flavoproteins = estrone + formate + 4 H(2)O + 3 oxidized flavoproteins.
Catalytic Activity: Testosterone + 3 O(2) + 3 reduced flavoproteins = 17-beta-estradiol + formate + 4 H(2)O + 3 oxidized flavoproteins.
Cofactor: Name=heme; Xref=ChEBI:CHEBI:30413; Evidence={ECO:0000250};
Function: Catalyzes the formation of aromatic C18 estrogens from C19 androgens.
Similarity: Belongs to the cytochrome P450 family. {ECO:0000305}.
Subcellular Location: Membrane; Peripheral membrane protein.
KEGG pathways: Ovarian steroidogenesis; Steroid hormone biosynthesis
GO function: aromatase activity (ISS); heme binding (ISS); iron ion binding (IEA); oxidoreductase activity, acting on paired donors, with incorporation or reduction of molecular oxygen, reduced flavin or flavoprotein as one donor, and incorporation of one atom of oxygen (IDA)
GO process: androgen metabolic process (IMP); prostate gland growth (IMP)
GO component: endoplasmic reticulum (IEA); membrane (IEA)
Domains: Cytochrome P450; Cytochrome P450, E-class, group I; Cytochrome P450, conserved site

The entry described above is Cyp19a1, cytochrome P450, family 19, subfamily a, polypeptide 1 (Mus musculus).